Reaction: 3'-phosphoadenylylsulfate:renilla luciferin sulfotransferase
KEGG reaction R03138

Equation
3'-Phosphoadenylyl sulfate + Renilla luciferin <=> Adenosine 3',5'-bisphosphate + Luciferyl sulfate

Compounds
- 3'-Phosphoadenylyl sulfate (C00053, C10H15N5O13P2S)
- Adenosine 3',5'-bisphosphate (C00054, C10H15N5O10P2)
- Renilla luciferin (C00982, C26H21N3O2)
- Luciferyl sulfate (C02555, C26H21N3O5S)

Substrate-product pairs
- 3'-Phosphoadenylyl sulfate / Adenosine 3',5'-bisphosphate (RC00007)
- Renilla luciferin / Luciferyl sulfate (RC03117)

Enzymes
- Renilla-luciferin sulfotransferase (EC 2.8.2.10)

Cross-references
- RHEA: 20484
